Regulated entity: MARCHF3
Type: protein
Organism: Homo sapiens
Identifier: Q86UD3
Protein name: E3 ubiquitin-protein ligase MARCHF3

Curated causal relations that act on it:
Ub:E2 (complex: E2 conjugating enzyme, Ubiquitin) up-regulates the activity of MARCHF3 by ubiquitination.
  Evidence (PMID 34199813; Homo sapiens): The ubiquitination process is mediated sequentially by three classes of enzymes consisting of a Ub-activating enzyme E1, a Ub-conjugating enzyme E2, and a Ub ligase E3. Ub is first activated by E1 in an adenosine 5′-triphosphate (ATP)-dependent manner t